Organism: Leuconostoc mesenteroides subsp. mesenteroides (strain ATCC 8293 / DSM 20343 / BCRC 11652 / CCM 1803 / JCM 6124 / NCDO 523 / NBRC 100496 / NCIMB 8023 / NCTC 12954 / NRRL B-1118 / 37Y)

Sub-pathway: (S)-dihydroorotate from bicarbonate
Step 1 of 3: Carbamoyl phosphate synthase large chain, gene carB (LEUM_1207), UniProt Q03WW7, EC 6.3.4.16, 6.3.5.5
  hydrogencarbonate + L-glutamine + 2 ATP + H2O = carbamoyl phosphate + L-glutamate + 2 ADP + phosphate + 2 H(+) [RHEA:18633]
  hydrogencarbonate + NH4(+) + 2 ATP = carbamoyl phosphate + 2 ADP + phosphate + 2 H(+) [RHEA:18029]
  Cofactors: Mg(2+), Mn(2+)
  Evidence for the pathway: by sequence model
Step 2 of 3: Aspartate carbamoyltransferase catalytic subunit, gene pyrB (LEUM_1210), UniProt Q03WW4, EC 2.1.3.2
  carbamoyl phosphate + L-aspartate = N-carbamoyl-L-aspartate + phosphate + H(+) [RHEA:20013]
  Function: Catalyzes the condensation of carbamoyl phosphate and aspartate to form carbamoyl aspartate and inorganic phosphate, the committed step in the de novo pyrimidine nucleotide biosynthesis pathway.
  Evidence for the pathway: by sequence model

Pathway: UMP biosynthesis via de novo pathway (pyrimidine metabolism) in Leuconostoc mesenteroides subsp. mesenteroides (strain ATCC 8293 / DSM 20343 / BCRC 11652 / CCM 1803 / JCM 6124 / NCDO 523 / NBRC 100496 / NCIMB 8023 / NCTC 12954 / NRRL B-1118 / 37Y).
